D-alanine biosynthesis in Streptococcus pyogenes serotype M2 (strain MGAS10270)

Class: Amino-acid biosynthesis

Sub-pathway: D-alanine from L-alanine
Step 1 of 1: Alanine racemase, gene alr (MGAS10270_Spy1600), UniProt Q1JF94, EC 5.1.1.1
  L-alanine = D-alanine [RHEA:20249]
  Cofactors: pyridoxal 5'-phosphate
  Function: Catalyzes the interconversion of L-alanine and D-alanine. May also act on other amino acids.
  Evidence for the pathway: by sequence model
